5,5'-Dehydrodivanillate (cpd19612) in ModelSEED biochemistry

formula C16H12O8, charge -2, mass 334.0; SMILES COc1cc(C(=O)[O-])cc(-c2cc(C(=O)[O-])cc(OC)c2O)c1O; InChIKey QGCWGSXMGCSFDM-UHFFFAOYSA-L

Synonyms: 2,2'-dihydroxy-3,3'-dimethoxy-5,5'-dicarboxybiphenyl; DDVA

KEGG C18347; MetaCyc CPD-11859; ChEBI 141401

Consumed in:
- NADPH + O2 + H+ + 5,5'-Dehydrodivanillate => H2O + NADP + Formaldehyde + 2,2',3-Trihydroxy-3'-methoxy-5,5'-dicarboxybiphenyl (rxn16135)
- NADH + O2 + H+ + 5,5'-Dehydrodivanillate => H2O + NAD + Formaldehyde + 2,2',3-Trihydroxy-3'-methoxy-5,5'-dicarboxybiphenyl (rxn21200)